KDO-lipidIV-A-HP (cpd16100) in ModelSEED biochemistry

Formed in:
- CMP-KDO + lipidA-HP <=> CMP + H+ + KDO-lipidIV-A-HP (rxn10986)
Consumed in:
- 2 UDP-glucose + UDP-galactose + ADP-D-glycero-D-manno-heptose + ADP-L-glycero-D-manno-heptose + KDO-lipidIV-A-HP + ADP-L-glycero-D-manno-heptose-7-phosphate <=> 3 ADP + 3 UDP + core-lps-hp (rxn10909)